RGS16: pathway-derived functional interactions
Reactome functional interaction network. Organism: Homo sapiens.

- RGS16 acts on [activation, catalysis, same complex, shared input] GNAI1, GNAI2, GNAI3.
- RGS16 acts on [activation, same complex, shared input] GNAT3.
- RGS16 acts on [catalysis] GNAO1.
- RGS16 is functionally linked, without direction, to [same complex, shared input] GNA11, GNA14, GNA15, GNAQ, GNAZ.